Organism: Lactobacillus plantarum WCFS1
Source: RegPrecise 3
Regulator type: RNA regulatory element
Size: 1 genes in 1 operons
Method: comparative genomics reconstruction; positions are relative to the first gene's start codon

Regulated operons:
Operon alaS
  Element: TTTCTATACTTTGCA... at -262 (score 60.2)
  alaS (lp_2277): Alanyl-tRNA synthetase (EC 6.1.1.7)

Regulon: T-box(Ala) regulon
Biological process: Amino acid metabolism
Effector: Ala-tRNA
Regulator family: RF00230
Regulog: T-box(Ala) - Lactobacillaceae
